Automatic matches of the figure's words to Homo sapiens gene names (unchecked): IREB2, WNT2, DMRT1, SLC11A2, CHMP2B, SLC40A1, ACO2, TRI-AAT9-1

Caption: The physiological effect of IRP2 deficiency in vivo. IRP2 is the predominant IRP protein in erythroblasts and neurons. According to intracellular iron status, IRP2 protein levels are regulated by the FBXL5-dependent proteasomal degradation pathway. By binding to the IREs in target transcripts of iron metabolism genes, IRP2 increases the expression of iron importers TfR1 and DMT1, and decreases the expression of the iron storage protein, ferritin, the iron exporter FPN1, and some iron utilization-related genes including ACO2 and eALAS, as well as other potential target genes, to maintain optimal intracellular iron levels. In erythroblasts, IRP2 deficiency decreases the expression of TfR1, resulting in insufficient import of iron by the Tf/TfR1 cycle to support heme biosynthesis, and derepresses eALAS expression, leading to protoporphyrin IX accumulation and microcytic hypochromic anemia. In neurons, IRP2 deficiency decreases the expression of the iron importer TfR1 and increases the expression of the ferritin. The accumulation of iron by ferritin depletes biologically available iron from the cytosol and leads to functional iron deficiency, mitochondrial dysfunction and neuronal degradation.
Paper: The physiological functions of iron regulatory proteins in iron homeostasis - an update. De-Liang Zhang, et al. Front Pharmacol. 2014;5:124. PMC4056636, F1
Pathway figure: The physiological effect of IRP2 deficiency in vivo
